Pathway figure: Fast‐evolving and positively selected genes, as well as genes from expended gene families in plant‐pathogen interaction pathway
Paper: Insight into the evolution and functional characteristics of the pan‐genome assembly from sesame landraces and modern cultivars. Jingyin Yu, et al. Plant Biotechnol J. 2019 May;17(5):881-892. PMC6587448, F4
Candidate Homo sapiens genes, from OCR of the figure and alias matching: MAP3K1, MAP2K4, HSP90B1, HSP90AB1, SUGT1, TRAP1, SERPINB6, TMEM37

Caption: Fast‐evolving and positively selected genes, as well as genes from expended gene families in plant‐pathogen interaction pathway. Plants have evolved an immunity system with multiple‐layers of protection against invading pathogens including pathogen‐associated molecular pattern triggered immunity (PTI) and effector‐triggered immunity (ETI) (Boller and He, ; Zipfel, ). The CNGC and FLS2 play an important role in the PTI, while the Pti1 and Pti6 are critical immune genes in ETI (Chinchilla et al., ; Gu et al., ; Jia et al., ; Ma et al., ; Zhou et al., , ). CNGC and FLS2 are involved in signal perception (Chinchilla et al., ; Ma et al., ), while Pti‐1 and Pti‐6 and CPK act in downstream signalling and transcriptional cascades (Gu et al., ; Jia et al., ; Zhou et al., , ). The calcium‐dependent protein kinase (CPK) is involved in abscisic acid‐activated signalling pathway, intracellular signal transduction and plant immunity (Harmon et al., ; Kadota et al., ). RPM1 specifically recognizes the AvrRpm1 type III effector avirulence protein and triggers defense responses including the hypersensitive response (Grant et al., ). Red solid circles represent positively selected genes, blue solid circle represent fast‐evolving genes, and cyan‐blue solid circles represent the genes from expended gene families.
